Kinetic measurements of one enzymatic reaction
Agaricus bisporus: monophenol monooxygenase (EC 1.14.18.1).
  - forward direction; rate law Michaelis-Menten; pH 6.8, 25 °C; Vmax 1.668e-06 ± 8.667e-08 M s^-1, concentration(unknown compound) 3.8e-09 M, kcat 439 ± 17.6 s^-1, kcat/Km(Dopamine quinone) 2e+05 ± 1.7e+04 M^-1 s^-1, Km(Dopamine quinone) 0.0022 ± 0.0001 M
Marinomonas mediterranea: catechol oxidase (EC 1.10.3.1), ppoA (Q9KJB8). Source: Alkali and halide-resistant catalysis by the multipotent oxidase from Marinomonas mediterranea (PMID 15831249).
  - forward direction; rate law Michaelis-Menten; pH 8; Km(Dopamine) 1.5e-05 M, kcat/Km(Dopamine) 5.96e+05 M^-1 s^-1, kcat 0.89 s^-1
Pholiota nameko: monophenol monooxygenase (EC 1.14.18.1), tyr1 (A7BHQ9). Source: Purification, characterization, and molecular cloning of tyrosinase from Pholiota nameko (PMID 17617709).
  - forward direction; tissue fruit body; rate law Michaelis-Menten; 25 °C; Km(Dopamine) 0.000122 M, kcat/Km(Dopamine) 1.3e+07 M^-1 s^-1, kcat 1590 s^-1

Reaction: O2 + 2 Dopamine <-> 2 H2O + 2 Dopamine quinone (SABIO-RK)